tetracosanoate + reduced [NADPH--hemoprotein reductase] + O2 = 24-hydroxytetracosanoate + oxidized [NADPH--hemoprotein reductase] + H2O + H(+)
Rhea reaction RHEA:39719

Left side:
- tetracosanoate: CHEBI:31014; formula C24H47O2, charge -1; SMILES CCCCCCCCCCCCCCCCCCCCCCCC(=O)[O-]
- reduced [NADPH--hemoprotein reductase]: GENERIC:11964; reactive part FMNH2 (CHEBI:57618)
- O2 [dioxygen]: CHEBI:15379; formula O2, charge 0; SMILES O=O
Right side:
- 24-hydroxytetracosanoate [ω-hydroxytetracosanoate]: CHEBI:76610; formula C24H47O3, charge -1; SMILES O=C([O-])CCCCCCCCCCCCCCCCCCCCCCCO
- oxidized [NADPH--hemoprotein reductase]: GENERIC:11965; reactive part FMN (CHEBI:58210)
- H2O [water]: CHEBI:15377; formula H2O, charge 0; SMILES O
- H(+) [hydron]: CHEBI:15378; formula H, charge 1; SMILES [H+]
Reaction SMILES (left to right): CCCCCCCCCCCCCCCCCCCCCCCC(=O)[O-].CC1=C(C)C=C2C(=C1)NC1=C(NC(=O)NC1=O)N2C[C@H](O)[C@H](O)[C@H](O)COP(=O)([O-])[O-].O=O>>O=C([O-])CCCCCCCCCCCCCCCCCCCCCCCO.CC1=C(C)C=C2C(=C1)/N=C1/C(=O)[N-]C(=O)N=C1N2C[C@H](O)[C@H](O)[C@H](O)COP(=O)([O-])[O-].[H]O[H].[H+]
Status: approved, chemically balanced.
Gene Ontology function: GO:0140692 very long-chain fatty acid omega-hydroxylase activity
Specific form of: an omega-methyl-very-long-chain fatty acid + reduced [NADPH--hemoprotein reductase] + O2 = an omega-hydroxy-very-long-chain fatty acid + oxidized [NADPH--hemoprotein reductase] + H2O + H(+) (RHEA:67952)

Enzymes curated in Swiss-Prot (2 proteins, 1 organisms):
- Homo sapiens (Human): CYP4F2, Cytochrome P450 4F2 (P78329; physiological direction left-to-right; experimental; PMID:16547005); CYP4F3, Cytochrome P450 4F3 (Q08477; physiological direction left-to-right; experimental; PMID:16547005)

Literature: PMID:16547005
